SNRPE: pathway-derived functional interactions
Reactome functional interaction network. Organism: Homo sapiens.

- SNRPE acts on [catalysis, same complex, shared input] ACIN1, AQR, BCAS2, BUD13, BUD31, C9ORF78, CACTIN, CASC3, CCAR1, CCDC12, CDC40, CDC5L, CHERP, CRNKL1, CTNNBL1, CWC15, CWC22, CWC25, CWC27, CWF19L2, DDX41, DDX42, DDX46, DHX16, DHX35, DHX38, DHX8, DNAJC8, EIF4A3, FAM32A, FAM50A, GCFC2, GPATCH1, GPKOW, HSPA8, ISY1, LENG1, MAGOH, MAGOHB, MFAP1, NKAP, NSRP1, PHF5A, PLRG1, PNN, PPIE, PPIG, PPIL1, PPIL2, PPIL3, PPIL4, PPP1R8, PPWD1, PRCC, PRKRIP1, PRPF18, PRPF19, PRPF38A, PUF60, RBM17, RBM22, RBM5, RBM8A, RBMX2, RNF113A, RNPS1, SAP18, SDE2, SF3A1, SF3A2, SF3A3, SF3B1, SF3B2, SF3B3, SF3B4, SF3B5, SF3B6, SLU7, SMNDC1, SNIP1, SNRPA1, SNRPB2, SNRPN, SNW1, STEEP1, SYF2, TCERG1, TFIP11, U2SURP, UBL5, UPF3B, WBP4, WDR70, XAB2, YJU2, ZMAT2, ZNF830.
- SNRPE acts on and is acted on by [catalysis, same complex, shared input] DDX5, DHX15, DHX9, FUS, GTF2F1, GTF2F2, HNRNPA1, HNRNPA2B1, HNRNPA3, HNRNPC, HNRNPD, HNRNPF, HNRNPH1, HNRNPH2, HNRNPK, HNRNPL, HNRNPM, HNRNPR, HNRNPU, HTATSF1, LUC7L3, NCBP1, NCBP2, PCBP1, PCBP2, POLR2A, POLR2B, POLR2C, POLR2D, POLR2E, POLR2F, POLR2G, POLR2H, POLR2I, POLR2J, POLR2K, POLR2L, PQBP1, PRPF40A, PTBP1, RBM10, RBM25, RBM39, RBM7, RBMX, SF1, SNRNP70, SNRPA, SNRPB, SNRPC, SNRPD1, SNRPD2, SNRPD3, SNRPF, SNRPG, SRRM2, SRRT, SRSF1, SRSF10, SRSF11, SRSF12, SRSF2, SRSF3, SRSF4, SRSF5, SRSF6, SRSF7, SRSF8, SRSF9, SUGP1, TRA2B, U2AF1, U2AF1L4, U2AF2, WBP11, YBX1.
- SNRPE is acted on by [activation] AAAS, NDC1, NUP107, NUP133, NUP153, NUP155, NUP160, NUP188, NUP205, NUP210, NUP214, NUP35, NUP37, NUP42, NUP43, NUP50, NUP54, NUP58, NUP62, NUP85, NUP88, NUP93, NUP98, POM121, POM121C, RAE1, RANBP2, SEC13, SEH1L, TPR.
- SNRPE is acted on by [catalysis] CLNS1A, PRMT5, TGS1, WDR77.
- SNRPE is acted on by [expression control] RAD21.
- SNRPE is functionally linked, without direction, to [same complex, shared input] ALYREF, DDX20, DDX23, DDX39B, EFTUD2, GEMIN2, GEMIN4, GEMIN5, GEMIN6, GEMIN7, GEMIN8, IK, LSM2, LSM3, LSM4, LSM5, LSM6, LSM7, LSM8, MTREX, PDCD7, PPIH, PRP4K, PRPF3, PRPF31, PRPF4, PRPF6, PRPF8, RBM42, RNPC3, SART1, SLBP, SMN1, SMU1, SNRNP200, SNRNP25, SNRNP27, SNRNP35, SNRNP40, SNRNP48, SNU13, SNUPN, SRRM1, TXNL4A, USP39, ZCRB1, ZMAT5, ZRSR2.
- SNRPE is functionally linked, without direction, to [same complex] CD2BP2, CLP1, CPSF1, CPSF2, CPSF3, CPSF4, CPSF6, CPSF7, CSTF1, CSTF2, CSTF2T, CSTF3, ELAVL1, ELAVL2, FIP1L1, HNRNPA0, HNRNPUL1, LSM10, LSM11, NUDT21, PABPN1, PAPOLA, PCF11, SYMPK, WDR33, ZNF473.